Type: protein
Organism: Homo sapiens

Targets:
[this protein] up-regulates Minus-end directed microtubule movement (phenotype) (indirect). PMID 19773780
[this protein] up-regulates Plus-end directed sliding movement (phenotype) (indirect). PMID 28290984

Regulator: KIF3B
Identifier: O15066
Protein name: Kinesin-like protein KIF3B